Pathway figure: Banxia Xiexin Decoction Inhibits the Expression of PD-L1 Through Multi-Target and Multi-Pathway Regulation of Major Oncogenes in Gastric Cancer
Paper: Banxia Xiexin Decoction Inhibits the Expression of PD-L1 Through Multi-Target and Multi-Pathway Regulation of Major Oncogenes in Gastric Cancer. Xuan Feng, et al. Onco Targets Ther. 2021;14:3297-3307. PMC8141399, F1
Candidate Homo sapiens genes, from OCR of the figure and alias matching: EGF, IFNG, EGFR, TIRAP, MYD88, PTEN, TRAF6, MTOR

Caption: The main regulatory pathway of PD-L1 in cancer in KEGG database.
